BLA_0357 regulon
Bifidobacterium dentium Bd1, RegPrecise 3

Biological process: Galactooligosaccharide utilization
Regulator family: ROK
Regulator locus tag: BDP_0425
Regulog: BLA_0357 - Bifidobacteriaceae
Regulator type: Transcription factor
Size: 2 genes in 2 operons
Method: comparative genomics reconstruction; positions are relative to the first gene's start codon

Regulated operons:
- BLA_0357. Site: TTCTTGAAAACACTTTTCTAAAG at -72 (score 5.1). Genes: BLA_0357 (BDP_0425): Transcriptional regulator, ROK family.
- glgX. Site: TTTTGCAAATTTCTTTTCATAAA at -185 (score 6.3). Genes: glgX (BDP_0421): Glycogen debranching enzyme (EC 3.2.1.-).
